Pathway figure: Proposed model of how MUC1 promotes the progression and tumorigenesis of HCC and the targeted therapies in preclinical and clinical trials
Paper: Targeting MUC1 and JNK by RNA interference and inhibitor inhibit the development of hepatocellular carcinoma. Juan Wang, et al. Cancer Sci. 2017 Mar;108(3):504-511. PMC5378288, Figure 6
Possible Homo sapiens genes, matched automatically to the figure's text: FOSB, MMP9, MAPK10, FOSL2, MUC1, FOS, MAPK9, JUN, MYC, MAPK8, FOSL1, TGFB3, TGFBR1, JUND, TGFB2, JUNB, TGFB1

Caption: Proposed model of how MUC1 promotes the progression and tumorigenesis of HCC and the targeted therapies in preclinical and clinical trials. MUC1 mediates autocrine TGF‐β signaling by activating the JNK/AP‐1 pathway in HCC cells. In addition, on the one hand, HCC cells affected by MUC1 undergo transition from the tumor suppressive TβRI/pSmad3C/p21WAF1pathway to the oncogenic JNK/pSmad3L/c‐Myc pathway; on the other hand, MUC1‐mediated activation of JNK enhances autocrine TGF‐β via AP‐1, further leading to the phosphorylation of Smad2C. In addition, MUC1‐mediated activation of JNK directly phosphorylates Smad2L, and then the phosphorylated Smad2L and Smad2C promote MMP‐9‐mediated cell migration and invasion of HCC cells. These findings indicate MUC1, JNK and TGF‐β as attractive targets for HCC therapy. To date, various strategies for targeting MUC1 (monoclonal antibodies, vaccines, and aptamers), JNK (ATP‐competitive and ATP‐non‐competitive inhibitors), and TGF‐β (inhibitors target TGF‐β1/2 or TβRI/II) have been studied in preclinical and clinical trials.
